Drug: Fluocortolone caproate (USAN)
KEGG drug D04219

[Properties]
- Formula: C28H39FO5
- Exact mass: 474.2782
- Mol weight: 474.60

[Efficacy]
- Anti-inflammatory, Glucocorticoid receptor agonist

[Targets]
- NR3C1 (GR)

[Pathways of the targets]
- Neuroactive ligand-receptor interaction (hsa04080)

[Class]
- Anti-inflammatory
- DG01955  Corticosteroid
- DG02068  Glucocorticoid

[Classification]
- Anatomical Therapeutic Chemical (ATC) classification > C CARDIOVASCULAR SYSTEM > C05 VASOPROTECTIVES > C05A AGENTS FOR TREATMENT OF HEMORRHOIDS AND ANAL FISSURES FOR TOPICAL USE > C05AA Corticosteroids > C05AA08 Fluocortolone
- Anatomical Therapeutic Chemical (ATC) classification > D DERMATOLOGICALS > D07 CORTICOSTEROIDS, DERMATOLOGICAL PREPARATIONS > D07A CORTICOSTEROIDS, PLAIN > D07AC Corticosteroids, potent (group III) > D07AC05 Fluocortolone
- Anatomical Therapeutic Chemical (ATC) classification > D DERMATOLOGICALS > D07 CORTICOSTEROIDS, DERMATOLOGICAL PREPARATIONS > D07X CORTICOSTEROIDS, OTHER COMBINATIONS > D07XC Corticosteroids, potent, other combinations > D07XC05 Fluocortolone
- Anatomical Therapeutic Chemical (ATC) classification > H SYSTEMIC HORMONAL PREPARATIONS, EXCL. SEX HORMONES AND INSULINS > H02 CORTICOSTEROIDS FOR SYSTEMIC USE > H02A CORTICOSTEROIDS FOR SYSTEMIC USE, PLAIN > H02AB Glucocorticoids > H02AB03 Fluocortolone
- Drug groups > Anti-inflammatory > DG01955  Corticosteroid > DG02068  Glucocorticoid > DG00295  Fluocortolone
- Target-based classification of drugs > Nuclear receptors > Estrogen like receptors > 3-Ketosteroid receptor > NR3C1 (GR)

[Comment]
- Prednisolone derivative
- ATC code: C05AA08 D07AC05 D07XC05 H02AB03
- Chemical structure group: DG00295

[Cross-references]
- CAS: 303-40-2
- PubChem: 47206165
- ChEBI: 177866
- LigandBox: D04219
- J-GLOBAL: J5.488G
